Hsd3b4, hydroxy-delta-5-steroid dehydrogenase, 3 beta- and steroid delta-isomerase 4 (Mus musculus)
============================================================

Lipid-related gene in the LIPID MAPS Proteome Database (LMP001085). Gene ID 15495. UniProt Q3UIU9.

Synonyms: -
Map Location: 3 F2.2 3 42.79 cM
Similarity: Belongs to the 3-beta-HSD family.
GO function: 3-beta-hydroxy-delta5-steroid dehydrogenase activity (IEA); isomerase activity (IEA)
GO process: steroid biosynthetic process (IEA)
Domains: 3-beta hydroxysteroid dehydrogenase/isomerase; NAD(P)-binding domain